Possible model showing the cooperation of the activating mutations KRAS G12A and BRAF V600E in the present case of lung squamous cell carcinoma (LSCC)
Rapid onset lung squamous cell carcinoma with prominent peritoneal carcinomatosis and an eosinophilic leukemoid reaction, with coexistence of the BRAF V600E and oncogenic KRAS G12A mutations: A case report. BIN LI, et al. Oncol Lett. 2014 Aug;8(2):589-593. PMC4081353, F5

Possible model showing the cooperation of the activating mutations KRAS G12A and BRAF V600E in the present case of lung squamous cell carcinoma (LSCC). Simultaneous activation of the MEK/ERK signaling pathway by CRAF and BRAF occurs individually. BRAF V600E can transphosphorylate and hyperactivate CRAF in the presence of oncogenic KRAS, thus strongly augmenting MEK/ERK signaling activation. ERK-mediated negative feedback is highly resisted by BRAF-V600E.

Possible Homo sapiens genes, matched automatically to the figure's text: KRAS, MAPK1, MAPK3, MAP2K1, RAF1, MAP2K2, BRAF
